Target: ITGAE+ITGB7
Organism: Homo sapiens
Identifier: complex of P26010_P38570

Regulation collected from pathway and interaction resources:
- CDH1 (Cadherin-1) activates ITGAE+ITGB7 [CellChatDB, CellPhoneDB, HPMR, ICELLNET, SIGNOR; PMID 9425167, 10837471, 12434297, 7969453]
- DOK1 (Docking protein 1) inhibits ITGAE+ITGB7 [SIGNOR; PMID 19118207]
- ITGB1BP1 (Integrin beta-1-binding protein 1) inhibits ITGAE+ITGB7 [SIGNOR; PMID 19118207]
- TLN1 (Talin-1) activates ITGAE+ITGB7 [SIGNOR; PMID 19118207]

Intercellular roles and location: adhesion, cell adhesion, cell surface, cell surface ligand, extracellular, matrix adhesion, plasma membrane, plasma membrane transmembrane, receptor, transmembrane